Organism: Methanosarcina mazei (strain ATCC BAA-159 / DSM 3647 / Goe1 / Go1 / JCM 11833 / OCM 88) (Methanosarcina frisia)

Member: Monomethylamine methyltransferase MtmB, gene mtmB1 (MM_1436/MM_1437), UniProt P58969, EC 2.1.1.248
  Co(I)-[methylamine-specific corrinoid protein] + methylamine + H(+) = methyl-Co(III)-[methylamine-specific corrinoid protein] + NH4(+) [RHEA:26059]
Member: Monomethylamine corrinoid protein 1, gene mtmC1 (MM_1438), UniProt P58977
  Function: Acts as a methyl group carrier between MtmB and MtbA.
Member: Monomethylamine corrinoid protein 2, gene mtmC2 (MM_3334), UniProt P58978
  Function: Acts as a methyl group carrier between MtmB and MtbA.

Pathway: methanogenesis from methylamine (one-carbon metabolism) in Methanosarcina mazei (strain ATCC BAA-159 / DSM 3647 / Goe1 / Go1 / JCM 11833 / OCM 88) (Methanosarcina frisia).
